Organism: Homo sapiens
Source: CollecTRI
Content: signed transcription factor to target gene interactions collected from curated and text-mined resources

Repressed targets (2):
- CYP11A1 (cytochrome P450 family 11 subfamily A member 1): ExTRI, GEREDB, NTNU curated, TRRUST; PMID 16730372, 18004979
- IGF2 (insulin like growth factor 2): ExTRI, NTNU curated; PMID 20134481

Transcription factor: GRHL1 (grainyhead like transcription factor 1)
